Data on one enzyme class from the literature (BRENDA) (part 1 of 2)
Reaction and mechanism in Arabidopsis thaliana: a DELTA7-sterol + 2 ferrocytochrome b5 + O2 + 2 H+ = a DELTA5,7-sterol + 2 ferricytochrome b5 + 2 H2O (enzyme initiates oxidation by cleavage of the chemically activated C6alpha-H bond, proposed mechanism) [Rahier 2001]
Substrates and products in Arabidopsis thaliana: 5alpha-ergost-7,24(241)-dien-3beta-ol + O2 + ferrocytochrome b5 -> ergosta-5,7,24(241)-trien-3beta-ol + H2O2 + ferricytochrome b5 [Husselstein 1999]; 5alpha-cholest-7-en-3beta-ol + ferrocytochrmoe b5 + H+ + O2 -> cholesta-5,7-dien-3beta-ol + ferricytochrome b5 + H2O (NADH is more efficient than NADPH) [Taton 2000]; 5alpha-cholest-7-en-3beta-ol + ferrocytochrome b5 + H+ + O2 -> cholesta-5,7-dien-3beta-ol + ferricytochrome b5 + 2 H2O (NADH is more efficient than NADPH) [Taton 2000]; DELTA7-avenasterol + O2 + ferrocytochrome b5 -> DELTA5,7-avenasterol + H2O + ferricytochrome b5 [Silvestro 2013]; DELTA7-campesterol + O2 + ferrocytochrome b5 -> DELTA5,7-campesterol + H2O + ferricytochrome b5 [Silvestro 2013]; DELTA7-sitosterol + O2 + ferrocytochrome b5 -> DELTA5,7-sitosterol + H2O + ferricytochrome b5 [Silvestro 2013]; episterol + O2 + ferrocytochrome b5 -> DELTA5,7-episterol + H2O + ferricytochrome b5 [Silvestro 2013]; episterol + ferrocytochrome b5 + O2 + H+ -> ergosta-5,7,24(28)-trien-3beta-ol + ferricytochrome b5 + 2 H2O [Gachotte 1996]
Cofactors in Arabidopsis thaliana: NAD(P)H [Husselstein 1999, Taton 2000, Rahier 2001]; NADH (NADH is more efficient than NADPH) [Taton 2000]; NADPH (NADH is more efficient than NADPH) [Taton 2000]; cytochrome b5 [Rahier 2001, Gachotte 1996]
Inhibitors (-) in Arabidopsis thaliana: CN- (0.003 mM, 50% inhibition of recombinant enzyme) [Taton 2000]
KM in Arabidopsis thaliana: 0.032 mM for 5alpha-Cholest-7-en-3beta-ol [Taton 2000]; 0.032 mM for 5alpha-Cholest-7-en-3beta-ol (30°C, wild-type enzyme) [Taton 2000]; 0.07 mM for 5alpha-Cholest-7-en-3beta-ol (P175a mutant enzyme) [Taton 2000]; 0.07 mM for 5alpha-Cholest-7-en-3beta-ol (30°C, mutant enzyme P175A) [Taton 2000]; 0.086 mM for 5alpha-Cholest-7-en-3beta-ol (P175V mutant enzyme) [Taton 2000]; 0.086 mM for 5alpha-Cholest-7-en-3beta-ol (30°C, mutant enzyme P175V) [Taton 2000]; 0.09 mM for 5alpha-Cholest-7-en-3beta-ol (K115L mutant enzyme) [Taton 2000]; 0.09 mM for 5alpha-Cholest-7-en-3beta-ol (30°C, mutant enzyme K115L) [Taton 2000]; 0.24 mM for 5alpha-Cholest-7-en-3beta-ol (T114I mutant enzyme) [Taton 2000]; 0.24 mM for 5alpha-Cholest-7-en-3beta-ol (30°C, mutant enzyme T114I) [Taton 2000]; 0.244 mM for 5alpha-Cholest-7-en-3beta-ol (T114S mutant enzyme) [Taton 2000]; 0.244 mM for 5alpha-Cholest-7-en-3beta-ol (30°C, mutant enzyme T114S) [Taton 2000]
Localisation in Arabidopsis thaliana: microsome [Rahier 2001]; endoplasmic reticulum [Silvestro 2013]; lipid particle [Silvestro 2013]
Variants in Arabidopsis thaliana: G234A (no activity) [Taton 2000]; G234A (inactive mutant enzyme) [Taton 2000]; G234D (2% of wild-type activity) [Taton 2000]; G234D (low activity) [Taton 2000]; H147E (no activity) [Taton 2000]; H147E (inactive mutant enzyme) [Taton 2000]; H147L (no activity) [Taton 2000]; H147L (inactive mutant enzyme) [Taton 2000]; H151E (no activity) [Taton 2000]; H151E (inactive mutant enzyme) [Taton 2000]; H151l (no activity) [Taton 2000]; H151l (inactive mutant enzyme) [Taton 2000]; H161E (no activity) [Taton 2000]; H161E (inactive mutant enzyme) [Taton 2000]; H161L (no activity) [Taton 2000]; H161L (inactive mutant enzyme) [Taton 2000]; H164L (no activity) [Taton 2000]; H164L (inactive mutant enzyme) [Taton 2000]; H165L (no activity) [Taton 2000]; H165L (inactive mutant enzyme) [Taton 2000]; H203L (reduced activity) [Taton 2000]; H203L (13% of wild-type activity) [Taton 2000]; H222E (reduced activity) [Taton 2000]; H222E (6% of wild-type activity) [Taton 2000]; H222L (no activity) [Taton 2000]; H222L (inactive mutant enzyme) [Taton 2000]; H238E (no activity) [Taton 2000]; H238E (inactive mutant enzyme) [Taton 2000]; H238L (no activity) [Taton 2000]; H238L (inactive mutant enzyme) [Taton 2000]; H241L (no activity) [Taton 2000]; H241L (inactive mutant enzyme) [Taton 2000]; H242L (no activity) [Taton 2000]; H242L (inactive mutant enzyme) [Taton 2000]; K115L (2times higher activity than wild-type) [Taton 2000]; K115L (Km-value for 5alpha-cholest-7-en-3beta-ol is 2.8fold higher than that of wild-type activity) [Taton 2000]; P175A (wild-type activity) [Taton 2000]; P175A (as active as wild-type enzyme) [Taton 2000]; P175V (4times higher activity than wild-type) [Taton 2000]; P175V (Km-value for 5alpha-cholest-7-en-3beta-ol is 2.7fold higher than that of wild-type activity) [Taton 2000]; P201A (25% of wild-type activity) [Taton 2000]; P201A (20% of wild-type activity) [Taton 2000]; T114I (wild-type activity) [Taton 2000]
Cloning in Arabidopsis thaliana: wild-type enzyme and ste1 mutant enzyme expressed in Sacharomyces cerevisiae erg3 mutant, wild-type enzyme overexpressed in Arabidopsis ste1 mutant [Husselstein 1999]; expression in null mutant erg3 of Saccharomyces cerevisiae [Taton 2000]; expressed in Saccharomyces cerevisiae strain erg3 [Silvestro 2013]; expressed in an erg3-defective mutant of Saccharomyces crevisiae [Gachotte 1996]
Natural substrates and products in Homo sapiens: the enzyme is involved in the post-squalene part of cholesterol biosynthesis [Giera 2008]; enzyme deficiency leads to lathosterolosis, a defect of cholesterol biosynthesis, phenotype, detailed overview [Rossi 2007]
Substrates and products in Homo sapiens: ergosta-7,22-dien-3beta-ol + ferrocytochrome b5 + O2 + H+ -> ergosta-5,7,22-trien-3beta-ol + ferricytochrome b5 + 2 H2O [Nishino 2003]
Cofactors in Homo sapiens: NAD(P)H [Nishi 2000, Sugawara 2001]; cytochrome b5 [Nishino 2003]; NADH [Nishino 2003]
Metals and ions in Homo sapiens: the enzyme may hold non-heme irons in the catalytic center containing histidine residues [Nishi 2000]; Iron (required) [Nishino 2003]
Inhibitors (-) in Homo sapiens: (3S,20S)-20-N-(2-methylpropyl)carbamoylpregn-7-en-3beta-ol (specific) [Giera 2008]; (3S,20S)-20-N-(2-methylpropyl)carbamoylpregn-7-en-3beta-yl acetate (specific for the enzyme. Prodrug, transformed into the 3beta-hydroxy derivative under in vitro conditions) [Giera 2008]; (3S,20S)-20-N-butylcarbamoylpregn-7-en-3beta-ol (specific) [Giera 2008]; (3S,20S)-20-N-butylcarbamoylpregn-7-en-3beta-yl acetate (specific for the enzyme. Prodrug, transformed into the 3beta-hydroxy derivative under in vitro conditions) [Giera 2008]; (3S,20S)-20-N-ethylcarbamoylpregn-7-en-3beta-ol [Giera 2008]; (3S,20S)-20-N-ethylcarbamoylpregn-7-en-3beta-yl acetate [Giera 2008]; (3S,20S)-20-N-pentylcarbamoylpregn-7-en-3beta-ol (specific) [Giera 2008]; (3S,20S)-20-N-pentylcarbamoylpregn-7-en-3beta-yl acetate (specific for the enzyme. Prodrug, transformed into the 3beta-hydroxy derivative under in vitro conditions) [Giera 2008]; (3S,20S)-20-N-propylcarbamoylpregn-7-en-3beta-ol [Giera 2008]; (3S,20S)-20-N-propylcarbamoylpregn-7-en-3beta-yl acetate [Giera 2008]; (3S,20S)-20-N-tert-butylcarbamoylpregn-7-en-3beta-ol (specific) [Giera 2008]; (3S,20S)-20-N-tert-butylcarbamoylpregn-7-en-3beta-yl acetate (specific for the enzyme. Prodrug, transformed into the 3beta-hydroxy derivative under in vitro conditions) [Giera 2008]; lathosterol side chain amides (synthesis and compound screening, influence of different sterol amides on inhibition of the enzyme, overview, lathosterol-derived amides with larger substituents, e.g. butyl, isobutyl, tert-butyl, pentyl, at the amide nitrogen are selective inhibitors of lathosterol oxidase, overview) [Giera 2008]; cytotoxicity and inhibitor potencies for inhibition of total cholesterol biosynthesis, overview [Giera 2008]; Triarimol (weak inhibition) [Giera 2008]; 2-(4-phenethylpiperazin-1-yl)-1-(pyridine-3-yl)ethanol (average content of 7-dehydrocholesterol in human primary hepatocytes after 2-(4-phenethylpiperazin-1-yl)-1-(pyridine-3-yl)ethanol treatment is, 34.16 times higher than that in nontreated cells, indicating that DHCR7 is the major target (minor targets are human sterol DELTA14-reductase, sterol DELTA24-reductase, and sterol C5-desaturase). In vitro kinetic measurements show that the half-life of 2-(4-phenethylpiperazin-1-yl)-1-(pyridine-3-yl)ethanol is at least 4.3 h. 2-(4-phenethylpiperazin-1-yl)-1-(pyridine-3-yl)ethanol does not induce CYP3A4 mRNA nor enzyme activity) [Acimovic 2011]; cyanide [Nishino 2003]
IC50 in Homo sapiens: 0.00033 mM for (3S,20S)-20-N-(2-methylpropyl)carbamoylpregn-7-en-3beta-ol (inhibition of total cholesterol production) [Giera 2008]; 0.00045 mM for (3S,20S)-20-N-(2-methylpropyl)carbamoylpregn-7-en-3beta-yl acetate (inhibition of total cholesterol production) [Giera 2008]; 0.0007 mM for (3S,20S)-20-N-butylcarbamoylpregn-7-en-3beta-ol (inhibition of total cholesterol production) [Giera 2008]; 0.00091 mM for (3S,20S)-20-N-butylcarbamoylpregn-7-en-3beta-yl acetate (inhibition of total cholesterol production) [Giera 2008]; 0.00095 mM for (3S,20S)-20-N-tert-butylcarbamoylpregn-7-en-3beta-yl acetate (inhibition of total cholesterol production) [Giera 2008]; 0.00105 mM for (3S,20S)-20-N-tert-butylcarbamoylpregn-7-en-3beta-ol (inhibition of total cholesterol production) [Giera 2008]; 0.0011 mM for (3S,20S)-20-N-pentylcarbamoylpregn-7-en-3beta-yl acetate (inhibition of total cholesterol production) [Giera 2008]; 0.00116 mM for (3S,20S)-20-N-pentylcarbamoylpregn-7-en-3beta-ol (inhibition of total cholesterol production) [Giera 2008]
Localisation in Homo sapiens: membrane (bound) [Giera 2008]; microsome [Giera 2008]; endoplasmic reticulum [Nishino 2003]; membrane [Nishino 2003]
Source tissue in Homo sapiens: brain (mRNA expression) [Sugawara 2001]; kidney (mRNA expression) [Sugawara 2001]; liver [Sugawara 2001, Rossi 2007, Acimovic 2011]; lung (mRNA expression) [Sugawara 2001]; muscle (mRNA expression) [Sugawara 2001]; small intestine (mRNA expression) [Sugawara 2001]; stomach (mRNA expression) [Sugawara 2001]; testis (mRNA expression) [Sugawara 2001]; HL-60 cell [Giera 2008]; hepatocyte (primary hepatocytes are used for analysis) [Acimovic 2011]
Variants in Homo sapiens: enzyme deficiency leads to lathosterolosis, a defect of cholesterol biosynthesis, phenotype, detailed overview [Rossi 2007]
Subunits in Homo sapiens: x * 30000, SDS-PAGE [Nishino 2003]
Molecular weight in Homo sapiens: 30000 Da (x * 30000, SDS-PAGE) [Nishino 2003]
Cloning in Homo sapiens: expression in Saccharomyces cerevisiae erg3 mutant [Nishi 2000]; expressed in a Saccharomyces cerevisiae erg3-deficient mutant strain [Nishino 2003]
Reaction and mechanism in Zea mays: a DELTA7-sterol + 2 ferrocytochrome b5 + O2 + 2 H+ = a DELTA5,7-sterol + 2 ferricytochrome b5 + 2 H2O (enzyme initiates oxidation by cleavage of the chemically activated C6alpha-H bond, proposed mechanism) [Rahier 2001]
Natural substrates and products in Zea mays: DELTA7-sterol + ferrocytochrome b5 + O2 + H+ -> DELTA5,7-sterol + ferricytochrome b5 + H2O [Taton 1996]
Substrates and products in Zea mays: (24Z)-5alpha-stigmast-7,24(241)-dien-3beta-ol + O2 + reduced acceptor -> (24Z)-stigmasta-5,7,24(241)-trien-3-beta-ol + acceptor + H2O [Husselstein 1999]; 5alpha-cholest-7-en-3beta-ol + 2 ferrocytochrome b5 + O2 + 2 H+ -> cholesta-5,7-dien-3beta-ol + 2 ferricytochrome b5 + 2 H2O [Rahier 2000]; avenasterol + ferrocytochrome b5 + O2 + H+ -> ? [Taton 1996]; episterol + ferrocytochrome b5 + O2 + H+ -> ergosta-5,7,24(28)-trien-3beta-ol + ferricytochrome b5 + 2 H2O [Taton 1996]; lathosterol + ferrocytochrome b5 + O2 + H+ -> ? [Taton 1996]; no activity with 4alpha-methyl-5alpha-cholest-7-en-3beta-ol, 4alpha,14alpha-dimethyl-5alpha-cholest-7-en-3beta-ol, cholestan-3beta-ol and cholest-8-en-3beta-ol [Taton 1996]; the specificity of maize C5(6)-desaturase favors DELTA7-sterols possessing a C24-methylene or ethylidene substituent compared to 24-ethyl-substituted DELTA7-sterols [Taton 1996]; stigmast-7-en-3beta-ol + ferrocytochrome b5 + O2 + H+ -> stigmast-5,7-dien-3beta-ol + ferricyctochrome b5 + H2O [Taton 1996]; stigmasta-7,22-dien-3beta-ol + ferrocytochrome b5 + O2 + H+ -> stigmast-5,7,22-trien-3beta-ol + ferricyctochrome b5 + H2O [Taton 1996]
Cofactors in Zea mays: cytochrome b5 (suggested electron donor in plants) [Rahier 1997]; NAD(P)H [Rahier 1997, Husselstein 1999, Rahier 2001]; NAD(P)H (NADH is more efficient) [Rahier 2000]; cytochrome b5 [Taton 1996]; NADH (required, NADH is more efficient than NADPH) [Taton 1996]; NADPH (NADH is more efficient than NADPH) [Taton 1996]
Inhibitors (-) in Zea mays: anti-cytochrome b5 antibodies (0.5 mg/mg protein. 36% inhibition) [Rahier 1997]; 1,10-phenanthroline [Rahier 2000, Taton 1996]; CN- (0.003-0015 mM, 50% inhibition) [Rahier 2000]; not inhibited by CO [Rahier 2000, Taton 1996]; salicylic hydroxamic acid [Rahier 2000]; cyanide [Taton 1996]; CYC (cyctochrome c) [Taton 1996]; menadione (32% residual actitivty at 0.05 mM) [Taton 1996]; Salicylhydroxamic acid [Taton 1996]
IC50 in Zea mays: 0.008 mM for CYC (cyctochrome c) (at pH 7.6 and 30°C) [Taton 1996]; 0.015 mM for cyanide (at pH 7.6 and 30°C) [Taton 1996]; 0.5 mM for Salicylhydroxamic acid (at pH 7.6 and 30°C) [Taton 1996]; 2 mM for 1,10-phenanthroline (at pH 7.6 and 30°C) [Taton 1996]
KM in Zea mays: 0.0105 mM for episterol (at pH 7.6 and 30°C) [Taton 1996]; 0.08 mM for stigmasta-7,22-dien-3beta-ol (at pH 7.6 and 30°C) [Taton 1996]; 0.115 mM for lathosterol (at pH 7.6 and 30°C) [Taton 1996]; 0.14 mM for avenasterol (at pH 7.6 and 30°C) [Taton 1996]; 0.67 mM for stigmast-7-en-3beta-ol (at pH 7.6 and 30°C) [Taton 1996]
Localisation in Zea mays: microsome [Rahier 2000, Rahier 2001, Taton 1996]
Source tissue in Zea mays: seedling [Taton 1996]
Natural substrates and products in Rattus norvegicus: 5alpha-cholest-7-en-3beta-ol + 2 ferrocytochrome b5 + O2 + 2 H+ -> cholesta-5,7-dien-3beta-ol + 2 ferricytochrome b5 + 2 H2O (cholesterol biosynthesis) [Kawata 1985, Grinstead 1982]; lathosterol + ferrocytochrome b5 + O2 + H+ -> 7-dehydrocholesterol + ferricytochrome b5 + H2O [Nishino 1997, Honjo 1985, Takakuwa 1994]
Substrates and products in Rattus norvegicus: 5alpha-cholest-7-en-3beta-ol + 2 ferrocytochrome b5 + O2 + 2 H+ -> cholesta-5,7-dien-3beta-ol + 2 ferricytochrome b5 + 2 H2O (i.e. lathosterol) [Kawata 1985, Grinstead 1982, Ishibashi 1981]; 5alpha-cholest-7-en-3beta-ol + 2 ferrocytochrome b5 + O2 + 2 H+ -> cholesta-5,7-dien-3beta-ol + 2 ferricytochrome b5 + 2 H2O (enzyme is rather a mixed function oxidase which requires O2 and NAD(P)H for activity, than a dehydrogenase) [Kawata 1985]; 5alpha-cholest-7-en-3beta-ol + 2 ferrocytochrome b5 + O2 + 2 H+ -> cholesta-5,7-dien-3beta-ol + 2 ferricytochrome b5 + 2 H2O (NADPH, 40% of activity with NADH) [Kawata 1985]; 5alpha-cholest-7-en-3beta-ol + ferrocytochrome b5 + O2 + H+ -> ? + ferricytochrome b5 + H2O [Honjo 1985]
Cofactors in Rattus norvegicus: cytochrome b5 (required as electron carrier) [Kawata 1985]; NAD(P)H [Kawata 1985, Grinstead 1982, Ishibashi 1981, Dempsey 1981, Mitropoulos 1976]; cytochrome b5 [Nishino 1997, Takakuwa 1994]; NADH (dependent on) [Nishino 1997, Honjo 1985, Takakuwa 1994]; cytochrome b5 (dependent on) [Honjo 1985]; NADPH (can replace NADH) [Takakuwa 1994]
Activators (+) in Rattus norvegicus: squalene and sterol carrier protein (2fold stimulation of enzyme activity in microsomes, stimulation is lower if microsomes are pretreated with phospholipase A2, acetone powder, 0.05% sodium deoxycholate or 0.2% Triton X-100) [Kawata 1985]; squalene and sterol carrier protein [Dempsey 1981]
Inhibitors (-) in Rattus norvegicus: 1,10-phenanthroline (0.5 mM, 74% inhibition) [Kawata 1985]; 4,5-dihydroxy-1,3-benzene-disulfonic acid (trivial name tiron, 0.5 mM, 80% inhibition) [Kawata 1985]; bathophenanthroline (0.5 mM, 71% inhibition) [Kawata 1985]; CN- (0.5 mM, 95% inhibition) [Kawata 1985]; dithiothreitol (1.0 mM, 55% inhibition) [Kawata 1985]; alpha-(2,4-dichlorophenyl)-alpha-phenyl-5-pyrimidine methanol (trivial name triarimol, weak inhibition) [Mitropoulos 1976]; cyanide (complete inhibition at 5 mM) [Honjo 1985]; the enzyme is not affected by N-ethylmaleimide and dithiothreitol [Honjo 1985]; Tiron (21% residual activity at 1 mM) [Honjo 1985]
KM in Rattus norvegicus: 0.0357 mM for 5alpha-Cholest-7-en-3beta-ol (reconstituted enzyme system consisting of: cytochrome b5, cytochrome b5 reductase and egg lecithin liposomes) [Kawata 1985]
Specific activity in Rattus norvegicus: 0.0079 µmol/min/mg [Kawata 1985]; 0.0013 µmol/min/mg (crude enzyme, at pH 8.0 and 37°C) [Honjo 1985]; 0.022 µmol/min/mg (after 17.7fold purification, at pH 8.0 and 37°C) [Honjo 1985]
Localisation in Rattus norvegicus: microsome [Kawata 1985, Grinstead 1982, Ishibashi 1981, Nishino 1997, Honjo 1985, Takakuwa 1994]
Source tissue in Rattus norvegicus: liver [Kawata 1985, Ishibashi 1981, Mitropoulos 1976, Nishino 1997, Honjo 1985, Takakuwa 1994]
Stability in Rattus norvegicus: extremely labile [Kawata 1985]
Storage in Rattus norvegicus: 0°C, 24 h, 30% loss of activity [Kawata 1985]
Purification in Rattus norvegicus: partial purification by DEAE cellulose column chromatography and 6-amino-hexyl-Sepharose column chromatography [Honjo 1985]
Natural substrates and products in Saccharomyces cerevisiae: (3beta,24R)-ergost-7-en-3-ol + ferrocytochrome b5 + O2 + H+ -> (3beta,24R)-ergosta-5,7-dien-3-ol + ferricytochrome b5 + H2O [Gachotte 1995]; cholest-7-en-3beta-ol + ferrocytochrome b5 + O2 + H+ -> cholest-5,7-dien-3beta-ol + ferricytochrome b5 + H2O [Gachotte 1995]; DELTA7-ststigmast-7-en-3beta-ol + ferrocytochrome b5 + O2 + H+ -> stigmast-5,7-dien-3beta-ol + ferricytochrome b5 + H2O [Gachotte 1995]; episterol + ferrocytochrome b5 + O2 + H+ -> ? + ferricytochrome b5 + H2O [Gachotte 1995]
Substrates and products in Saccharomyces cerevisiae: 5alpha-ergost-7,24(241)-dien-3beta-ol + O2 + ferrocytochrome b5 -> ergosta-5,7,24(241)-trien-3beta-ol + H2O2 + ferricytochrome b5 [Husselstein 1999]; ergosta-7,24(28)-dien-3beta-ol + ferrocytochrome b5 + O2 + H+ -> ergosta-5,7,24(28)-trien-3beta-ol + ferricyctochrome b5 + H2O [Arthington 1991]; ergosta-7-en-3beta-ol + ferrocytochrome b5 + O2 + H+ -> ergosta-5,7-dien-3beta-ol + ferricyctochrome b5 + H2O [Arthington 1991]; ergosta-8,22,24(28)-trien-3beta-ol + ferrocytochrome b5 + O2 + H+ -> ergosta-5,8,22,24(28)-tetraen-3beta-ol + ferricyctochrome b5 + H2O [Arthington 1991]; ergosta-8,22-dien-3beta-ol + ferrocytochrome b5 + O2 + H+ -> ergosta-5,8,22-trien-3beta-ol + ferricyctochrome b5 + H2O [Arthington 1991]; ergosterol + ferrocytochrome b5 + O2 + H+ -> lanosterol + ferricyctochrome b5 + H2O [Arthington 1991]; fecosterol + ferrocytochrome b5 + O2 + H+ -> ergosta-5,7,24(28)-trien-3beta-ol + ferricyctochrome b5 + H2O [Arthington 1991]; lanosterol + ferrocytochrome b5 + O2 + H+ -> lanosta-5,8,24-trien-3beta-ol + ferricyctochrome b5 + H2O [Arthington 1991]; zymosterol + ferrocytochrome b5 + O2 + H+ -> cholesta-5,8,24-trien-3beta-ol + ferricyctochrome b5 + H2O [Arthington 1991]
Cofactors in Saccharomyces cerevisiae: NAD(P)H [Husselstein 1999]; cytochrome b5 [Arthington 1991, Gachotte 1995]
Function in Saccharomyces cerevisiae: physiological function (the enzyme is not essential for cell viability or the sparking function) [Arthington 1991]
Cloning in Saccharomyces cerevisiae: expressed in Arabidopsis thaliana deficient in DELTA7-sterol-C-5-desaturase [Gachotte 1995]
Natural substrates and products in Mus musculus: lathosterol + O2 + ferrocytochrome b5 -> 7-dehydrocholesterol + H2O + ferricytochrome b5 [Krakowiak 2003]
Substrates and products in Mus musculus: cholesta-7,24-dien-3beta-ol + 2 ferrocytochrome b5 + O2 + 2 H+ -> 7-dehydrodesmosterol + 2 ferricytochrome b5 + 2 H2O [Makarova 2017]; lathosterol + 2 ferrocytochrome b5 + O2 + 2 H+ -> 7-dehydrocholesterol + 2 ferricytochrome b5 + 2 H2O [Makarova 2017]
Cofactors in Mus musculus: NAD(P)H [Nishi 2000]
Metals and ions in Mus musculus: the enzyme may hold non-heme irons in the catalytic center containing histidine residues [Nishi 2000]
Function in Mus musculus: malfunction (pathophysiological mechanisms underlying lathosterolosis neurological symptoms are studies using quantitative proteomics analysis of lathosterolosis mouse brain tissue of Dhcr7 mutant mice. Multiple biological pathways are affected including alterations in mevalonate metabolism, apoptosis, glycolysis, oxidative stress, protein biosynthesis, intracellular trafficking, and cytoskeleton. Increased expression of isoprenoid and cholesterol synthetic enzymes is shown, suggesting that although cholesterol synthesis is impaired in both Dhcr7 mutant mice the synthesis of nonsterol isoprenoids may be increased and thus contribute to lathosterolosis pathology) [Jiang 2010]; malfunction (mice deleted for keratinocyte Sc5d lose the ability to increase circulating D3 following UVR exposure of the skin. Unlike in control mice, acute UVR exposure does not affect circulating D3 level in inducible Sc5dk14KOi mice. Phenotypes, overview) [Makarova 2017]; metabolism (the enzyme is involved in the post squalene cholesterol and vitamin D3 synthesis, pathway overview) [Makarova 2017]
Source tissue in Mus musculus: brain (mouse embryonic brain tissue (E18.5) is examined) [Jiang 2010]; embryonic stem cell [Makarova 2017]; keratinocyte [Makarova 2017]
Variants in Mus musculus: generation of mice carrying a modified allele of sterol C5-desaturase (Sc5d), the gene encoding the enzyme that converts lathosterol to 7-dehydrocholesterol (7-DHC) by blastocyst injection, causing a reading frame shift and thereby likely triggering nonsense mediated decay of the aberrant transcript, such that Sc5d expression can be inactivated using the Cre/lox site-specific recombination system. By crossing to mice with tissue-specific expression of Cre or CreER2 (Cre/estrogen receptor), two lines of transgenic mice are generated. One line has constitutive keratinocyte-specific inactivation of Sc5d (Sc5dk14KO). The other line (Sc5dk14KOi) has tamoxifen-inducible keratinocyte-specific inactivation of Sc5d. Breeding scheme, overview. Confirmation of SC5D loss in keratinocytes by IHC and by measuring vitamin D3 level in the blood [Makarova 2017]
Cloning in Mus musculus: expression in Saccharomyces cerevisiae erg3 mutant [Nishi 2000]; gene Sc5D, located on chromosome 9 exon 4 [Makarova 2017]

Enzyme: EC 1.14.19.20: DELTA7-sterol 5(6)-desaturase.
Synonyms: 5-DES, 5alpha-cholest-7-en-3beta-ol:oxygen DELTA5-oxidoreductase, C-5 sterol desaturase, C-5(6) sterol desaturase, Delta-7-sterol 5-desaturase, DELTA7-sterol 5-desaturase, DELTA7-sterol C56-desaturase, DELTA7-sterol DELTA5-dehydrogenase, DELTA7-sterol-C-5-desaturase, DELTA7-sterol-C5(6)-desaturase, DELTA7-sterol-C5-desaturase, DES5A, Des5Ap, Dhcr7, DWARF7, EC 1.3.3.2, ERG 3, ERG3, Erg3p, Lathosterol 5-desaturase, lathosterol oxidase, oxidase, lathosterol, Sc5d, SC5DL, SCSD, STE1, sterol C5-desaturase, sterol DELTA5,6-desaturase, sterol DELTA7-reductase, Sterol-C5-desaturase
BRENDA pathways: cholesterol biosynthesis
KEGG pathways: Biosynthesis of secondary metabolites; Steroid biosynthesis
MetaCyc pathways: 24-epi-campesterol, fucosterol, and clionasterol biosynthesis (diatoms); 7-dehydroporiferasterol biosynthesis; cholesterol biosynthesis (algae, late side-chain reductase); cholesterol biosynthesis (diatoms); cholesterol biosynthesis (plants, early side-chain reductase); cholesterol biosynthesis I; cholesterol biosynthesis II (via 24,25-dihydrolanosterol); cholesterol biosynthesis III (via desmosterol); ergosterol biosynthesis I; ergosterol biosynthesis II; phytosterol biosynthesis (plants)
Protein in Arabidopsis thaliana: studied in [Husselstein 1999, Rahier 2001, Gachotte 1996]; STE1 (Q39208) [Taton 2000]; ecotype Enkheim 2 [Silvestro 2013]
Names used in Arabidopsis thaliana: 5-DES [Taton 2000]; DELTA7-sterol 5-desaturase [Taton 2000]; DELTA7-sterol DELTA5-dehydrogenase [Taton 2000]; DELTA7-sterol-C5(6)-desaturase [Taton 2000]; DELTA7-sterol-C5-desaturase [Silvestro 2013]; DWARF7 [Silvestro 2013]; STE1 [Silvestro 2013]; DELTA7-sterol-C-5-desaturase [Gachotte 1996]; ERG3 [Gachotte 1996]
Protein in Homo sapiens: studied in [Nishi 2000, Sugawara 2001, Giera 2008, Rossi 2007, Acimovic 2011]; SC5D (O75845) [Nishino 2003]
Names used in Homo sapiens: 5-DES [Giera 2008]; DELTA7-sterol-C5(6)-desaturase [Giera 2008]; SC5DL [Rossi 2007]; Sterol-C5-desaturase [Rossi 2007]; Dhcr7 [Acimovic 2011]; sterol DELTA7-reductase [Acimovic 2011]; ERG3 [Nishino 2003]; SCSD [Nishino 2003]; sterol C5-desaturase [Nishino 2003]
Protein in Zea mays: studied in [Rahier 1997, Husselstein 1999, Rahier 2000, Rahier 2001, Taton 1996]
Names used in Zea mays: DELTA7-sterol C56-desaturase [Taton 1996]
Protein in Rattus norvegicus: multienzyme system [Kawata 1985]; studied in [Grinstead 1982, Ishibashi 1981, Dempsey 1981, Mitropoulos 1976, Nishino 1997, Honjo 1985, Takakuwa 1994]
Names used in Rattus norvegicus: EC 1.3.3.2 (formerly) [Nishino 1997]; Lathosterol 5-desaturase [Nishino 1997, Honjo 1985, Takakuwa 1994]
Protein in Saccharomyces cerevisiae: studied in [Husselstein 1999, Arthington 1991, Gachotte 1995]
Names used in Saccharomyces cerevisiae: C-5 sterol desaturase [Arthington 1991]; ERG3 [Arthington 1991]; DELTA7-sterol-C-5-desaturase [Gachotte 1995]; ERG 3 [Gachotte 1995]
Protein in Mus musculus: studied in [Nishi 2000, Jiang 2010, Makarova 2017]; Sc5d deletion leads to intrauterine growth tardation, craniofacial abnormalities, including cleft palate and micrognathia, and limb patterning defects [Krakowiak 2003]; Sc5d (O88822) [Lin 2006]
Names used in Mus musculus: Sc5d [Krakowiak 2003, Lin 2006, Makarova 2017]; Sterol-C5-desaturase [Lin 2006]; sterol DELTA7-reductase [Jiang 2010]; Lathosterol 5-desaturase [Makarova 2017]; sterol C5-desaturase [Makarova 2017]

References:
[Rahier 1997] Rahier, A.; Smith, M.; Taton, M. The role of cytochrome b5 in 4alpha-methyl-oxidation and C5(6) desaturation of plant sterol precursors (1997), Biochem. Biophys. Res. Commun., 236, 434-437.
[Kawata 1985] Kawata, S.; Traskos, J.M.; Gaylor, J.L. Microsomal enzymes of cholesterol biosynthesis from lanosterol. Purification and characterization of DELTA 7-sterol 5-desaturase of rat liver microsomes (1985), J. Biol. Chem., 260, 6609-6617.
[Grinstead 1982] Grinstead, G.F.; Gaylor, J.L. Total enzymic synthesis of cholesterol from 4,4,14alpha-trimethyl-5alpha-cholesta-8,24-dien-3beta-ol. Solubilization, resolution, and reconstitution of DELTA 7-sterol 5-desaturase (1982), J. Biol. Chem., 257, 13937-13944.
[Ishibashi 1981] Ishibashi, T.; Bloch, K. Intermembrane transfer of 5alpha-cholest-7-en-3beta-ol. Facilitation by supernatant protein (SCP) (1981), J. Biol. Chem., 256, 12962-12967.
[Dempsey 1981] Dempsey, M.E.; McCoy, K.E.; Barker, H.N. Large scale purification and structural characterization of squalene and sterol carrier protein (1981), J. Biol. Chem., 256, 1867-1873.
[Mitropoulos 1976] Mitropoulos, K.A.; Gibbons, G.F. Effect of triarimol on cholesterol biosynthesis in rat-liver subcellular (1976), Biochem. Biophys. Res. Commun., 71, 892-900.
[Husselstein 1999] Husselstein, T.; Schaller, H.; Gachotte, D.; Benveniste, P. DELTA7-sterol-C5-desaturase: molecular characterization and functional expression of wild-type and mutant alleles (1999), Plant Mol. Biol., 39, 891-906.
[Nishi 2000] Nishi, S.; Nishino, H.; Ishibashi, T. cDNA cloning of the mammalian sterol C5-desaturase and the expression in yeast mutant (2000), Biochim. Biophys. Acta, 1490, 106-108.
[Taton 2000] Taton, M.; Husselstein, T.; Benveniste, P.; Rahier, A. Role of highly conserved residues in the reaction catalyzed by recombinant DELTA7-sterol-C5(6)-desaturase studied by site-directed mutagenesis (2000), Biochemistry, 39, 701-711.
[Rahier 2000] Rahier, A.; Benveniste, P.; Husselstein, T.; Taton, M. Biochemistry and site-directed mutational analysis of DELTA7-sterol-C5(6)-desaturase (2000), Biochem. Soc. Trans., 28, 799-803.
[Sugawara 2001] Sugawara, T.; Fujimoto, Y.; Ishibashi, T. Molecular cloning and structural analysis of human sterol C5 desaturase (2001), Biochim. Biophys. Acta, 1533, 277-284.
[Rahier 2001] Rahier, A. Deuterated DELTA7-cholestenol analogues as mechanistic probes for wild-type and mutated DELTA7-sterol-C5(6)-desaturase (2001), Biochemistry, 40, 256-267.
[Krakowiak 2003] Krakowiak, P.A.; Wassif, C.A.; Kratz, L.; Cozma, D.; Kovarova, M.; Harris, G.; Grinberg, A.; Yang, Y.; Hunter, A.G.; Tsokos, M.; Kelley, R.I.; Porter, F.D. Lathosterolosis: an inborn error of human and murine cholesterol synthesis due to lathosterol 5-desaturase deficiency (2003), Hum. Mol. Genet., 12, 1631-1641.
[Lin 2006] Lin, X.; Chen, Z.; Yue, P.; Averna, M.R.; Ostlund, R.E.; Watson, M.A.; Schonfeld, G. A targeted apoB38.9 mutation in mice is associated with reduced hepatic cholesterol synthesis and enhanced lipid peroxidation (2006), Am. J. Physiol. Gastrointest. Liver Physiol., 290, G1170-G1176.
[Giera 2008] Giera, M.; Renard, D.; Ploessl, F.; Bracher, F. Lathosterol side chain amides—a new class of human lathosterol oxidase inhibitors (2008), Steroids, 73, 299-308.
[Rossi 2007] Rossi, M.; DArmiento, M.; Parisi, I.; Ferrari, P.; Hall, C.M.; Cervasio, M.; Rivasi, F.; Balli, F.; Vecchione, R.; Corso, G.; Andria, G.; Parenti, G. Clinical phenotype of lathosterolosis (2007), Am. J. Med. Genet. A, 143A, 2371-2381.
[Acimovic 2011] Acimovic, J.; Korosec, T.; Seliskar, M.; Bjorkhem, I.; Monostory, K.; Szabo, P.; Pascussi, J.M.; Belic, A.; Urleb, U.; Kocjan, D.; Rozman, D. Inhibition of human sterol DELTA7-reductase and other postlanosterol enzymes by LK-980, a novel inhibitor of cholesterol synthesis (2011), Drug Metab. Dispos., 39, 39-46.
[Jiang 2010] Jiang, X.S.; Backlund, P.S.; Wassif, C.A.; Yergey, A.L.; Porter, F.D. Quantitative proteomics analysis of inborn errors of cholesterol synthesis: identification of altered metabolic pathways in DHCR7 and SC5D deficiency (2010), Mol. Cell. Proteomics, 9, 1461-1475.
[Silvestro 2013] Silvestro, D.; Andersen, T.; Schaller, H.; Jensen, P. Plant sterol metabolism. delta7-Sterol-C5-desaturase (STE1/DWARF7), delta5,7-sterol-delta7-reductase (DWARF5) and delta24-sterol-delta24-reductase (DIMINUTO/DWARF1) show multiple subcellular localizations in Arabidopsis thaliana (Heynh) L (2013), PLoS ONE, 8, e56429.
[Taton 1996] Taton, M.; Rahier, A. Plant sterol biosynthesis: Identification and characterization of higher plant DELTA7-sterol C5(6)-desaturase (1996), Arch. Biochem. Biophys., 325, 279-288.
[Nishino 1997] Nishino, H.; Nakaya, J.; Nishi, S.; Kurosawa, T.; Ishibashi, T. Temperature-induced differential kinetic properties between an initial burst and the following steady state in membrane-bound enzymes: studies on lathosterol 5-desaturase (1997), Arch. Biochem. Biophys., 339, 298-304.
[Nishino 2003] Nishino, H.; Nishi, S.; Ishibashi, T. Nine of ten histidine residues, located in three conserved clusters, are required for mammalian sterol C5-desaturase activity (2003), Biomed. Res., 24, 99-106.
[Arthington 1991] Arthington, B.A.; Bennett, L.G.; Skatrud, P.L.; Guynn, C.J.; Barbuch, R.J.; Ulbright, C.E.; Bard, M. Cloning, disruption and sequence of the gene encoding yeast C-5 sterol desaturase (1991), Gene, 102, 39-44.
[Honjo 1985] Honjo, K.; Ishibashi, T.; Imai, Y. Partial purification and characterization of lathosterol 5-desaturase from rat liver microsomes (1985), J. Biochem., 97, 955-959.
[Takakuwa 1994] Takakuwa, Y.; Nishino, H.; Ishibe, Y.; Ishibashi, T. Properties and kinetics of membrane-bound enzymes when both the enzyme and substrate are components of the same microsomal membrane. Studies on lathosterol 5-desaturase (1994), J. Biol. Chem., 269, 27889-27893.
[Gachotte 1995] Gachotte, D.; Meens, R.; Benveniste, P. An Arabidopsis mutant deficient in sterol biosynthesis: heterologous complementation by ERG 3 encoding a DELTA7-sterol-C-5-desaturase from yeast (1995), Plant J., 8, 407-416.
[Gachotte 1996] Gachotte, D.; Husselstein, T.; Bard, M.; Lacroute, F.; Benveniste, P. Isolation and characterization of an Arabidopsis thaliana cDNA encoding a DELTA7-sterol-C-5-desaturase by functional complementation of a defective yeast mutant (1996), Plant J., 9, 391-398.
[Makarova 2017] Makarova, A.M.; Pasta, S.; Watson, G.; Shackleton, C.; Epstein, E.H. Attenuation of UVR-induced vitamin D3 synthesis in a mouse model deleted for keratinocyte lathosterol 5-desaturase (2017), J. Steroid Biochem. Mol. Biol., 171, 187-194 .